Hemes (cpd29306) in ModelSEED biochemistry

Formed in:
- Hemes [outside] <=> Hemes [inside] (rxn29726)
- H+ [outside] + Hemes [outside] <=> H+ [inside] + Hemes [inside] (rxn29786)